A compound

Properties
- Formula: C24H26O6
- Exact mass: 410.1729
- Mol weight: 410.46

Classification
- Lipids > PK  Polyketides > PK13 Aromatic polyketides > PK1306 Dibenzofurans, griseofulvins, dibenzopyrans and xanthones
- Phytochemical compounds > Polyketides > Pyrones > Xanthenes

This compound is 1-Isomangostin.
KEGG compound C10071

Cross-references
- CAS: 19275-44-6
- PubChem: 12257
- ChEBI: 636
- KNApSAcK: C00002958
- NIKKAJI: J2.300.766E
